phytanoyl-CoA (Homo sapiens): relations recorded in HumanCyc
The pairs below are inferred automatically from reactions and complexes. Any citations are for those, not for the pair itself.

phytanoyl-CoA is used to produce 2-hydroxyphytanoyl-CoA(4-); succinate(2-) [PMID 11555634, 16186124].
phytanoyl-CoA reacts with 2-oxoglutarate(2-) [PMID 11555634, 16186124].